EC 1.4.9.1: methylamine dehydrogenase (amicyanin)

Reaction catalysed:
- 2 oxidized [amicyanin] + methylamine + H2O = 2 reduced [amicyanin] + formaldehyde + NH4(+) + 2 H(+)
Other names: amine dehydrogenase; MADH; methylamine dehydrogenase; primary-amine dehydrogenase
Comments:
- The enzyme oxidizes aliphatic monoamines and diamines, histamine and ethanolamine, but not secondary and tertiary amines, quaternary ammonium salts or aromatic amines.
- Formerly EC 1.4.98.1 and EC 1.4.99.3.
Class: Oxidoreductases (EC 1.-.-.-) > Acting on the CH-NH2 group of donors (EC 1.4.-.-) > With a copper protein as acceptor (EC 1.4.9.-)
Rhea reactions: 2 oxidized [amicyanin] + methylamine + H2O = 2 reduced [amicyanin] + formaldehyde + NH4(+) + 2 H(+) (RHEA:30207)
Cofactors recorded on its proteins: tryptophan tryptophylquinone residue (5)
Pathways recorded on its proteins:
- One-carbon metabolism; methylamine degradation; formaldehyde from methylamine (5)

Swiss-Prot proteins (10 in 5 organisms):
- Methylobacillus flagellatus (strain ATCC 51484 / DSM 6875 / VKM B-1610 / KT): mauB (Q50420), mauA (Q50425)
- Methylophilus methylotrophus (Bacterium W3A1): mauB (Q59542), mauA (Q59543)
- Methylorubrum extorquens (strain ATCC 14718 / DSM 1338 / JCM 2805 / NCIMB 9133 / AM1) (Methylobacterium extorquens): mauB (Q49124), mauA (P00372)
- Paracoccus denitrificans: mauB (P29894), mauA (P22619)
- Paracoccus versutus (Thiobacillus versutus): mauB (P23006), mauA (P22641)
